Type: protein
Organism: Homo sapiens

Curated causal relations that act on it:
calcium(2+) (small molecule) up-regulates the activity of [this protein] by chemical activation.
  Evidence (PMID 22535893; Homo sapiens): Cadherins are Ca(2+)-dependent cell-cell adhesion molecules that play critical roles in animal morphogenesis.

Regulated entity: CDH6
Identifier: P55285
Protein name: Cadherin-6